Candidate Homo sapiens genes, from OCR of the figure and alias matching: CGAS, STING1, TBK1, NFKB1, IRF3, BRD4

Caption: The role of BRD4 in regulating the STING1 pathway in antiviral immunity. Cytoplasmic DNA derived from various viruses activates CGAS and produces endogenous cyclic dinucleotide cGAMP, which binds to STING1 located in the endoplasmic reticulum, and then promotes the dimerization and translocation of STING1 from the ER to the perinuclear region. During trafficking, STING1 recruits and activates TBK1, stimulates the phosphorylation and nuclear translocation of IRF3, and to a lesser extent NFKB1, which leads to the production of type 1 IFN and other inflammatory cytokines (e.g., IL). The nuclear activity of IRF3 and NFKB1 is inhibited by BRD4. In addition, after BRD4 inhibition, the activation of DDR can induce the release of host dsDNA from the nucleus to the cytoplasm, leading to further activation of the CGAS-STING1 pathway to limit viral infection. Abbreviations: BRD4, bromodomain containing 4; cGAMP, cyclic GMP-AMP; CGAS, cyclic GMP-AMP synthase; DDR, DNA damage response; dsDNA, double-stranded DNA; IFN, interferon; IL, interleukin; IRF3, interferon regulatory factor 3; NFKB1, nuclear factor kappa B subunit 1; STING1, stimulator of interferon response cGAMP interactor 1; TBK1, TANK binding kinase 1
Paper: The BET family in immunity and disease. Nian Wang, et al. Signal Transduct Target Ther. 2021;6:23. PMC7813845, F4
Pathway figure: BRD4 in regulating the STING1 pathway in antiviral immunity
